# DACT2 (dishevelled binding antagonist of beta catenin 2)

Organism: Homo sapiens
Source: CollecTRI2
Regulator class: candidate transcription cofactor
Content: signed links from curated resources and from text mining of abstracts (ExTRI2); counts in brackets are statements of an increase or a decrease

Activated targets (1):
- KCNE5 (potassium voltage-gated channel subfamily E regulatory subunit 5): ExTRI2; PMID 32642106

Repressed targets (14):
- CCND1 (cyclin D1): ExTRI2 (1 up, 2 down); PMID 23349981, 25375359
- CCND2 (cyclin D2): ExTRI2; PMID 23349981
- CTNNB1 (catenin beta 1): ExTRI2 (1 up, 4 down); PMID 28796248, 30542447, 29435071, 25375359, 25023701, 32642106
- DLX2 (distal-less homeobox 2): ExTRI2; PMID 23349981
- HNF4A (hepatocyte nuclear factor 4 alpha): ExTRI2 (1 up, 2 down); PMID 25375359, 22806826
- IL6 (interleukin 6): ExTRI2; PMID 17649883
- KCNH2 (potassium voltage-gated channel subfamily H member 2): ExTRI2; PMID 32642106
- MMP9 (matrix metallopeptidase 9): ExTRI2 (1 up, 1 down); PMID 25375359
- MYC (MYC proto-oncogene, bHLH transcription factor): ExTRI2 (1 up, 1 down); PMID 25375359
- PITX2 (paired like homeodomain 2): ExTRI2 (0 up, 3 down); PMID 23349981
- SCN5A (sodium voltage-gated channel alpha subunit 5): ExTRI2; PMID 32642106
- TCF4 (transcription factor 4): ExTRI2; PMID 23449122
- TNF (tumor necrosis factor): ExTRI2; PMID 17649883
- YAP1 (Yes1 associated transcriptional regulator): ExTRI2 (1 up, 1 down); PMID 28796248

Targets with no sign in the literature, given a negative sign by the database's default rules (1):
- IGFL4 (IGF like family member 4): ExTRI2; PMID 37603122
